CRPB-all-trans-Retinal (cpd26663) in ModelSEED biochemistry

formula C20H28OR, charge 0; SMILES *~O=C/C=C(C)/C=C/C=C(C)/C=C/C1=C(C)CCCC1(C)C

Synonyms: an all-trans retinal-[cellular-retinol-binding-protein]

MetaCyc CRPB-all-trans-Retinal

Formed in:
- NAD + CRPB-all-trans-Retinol <=> NADH + H+ + CRPB-all-trans-Retinal (rxn23017, EC 1.1.1.105)
Consumed in:
- H2O + NAD + CRPB-all-trans-Retinal <=> NADH + H+ + Tretin M + Cellular-Retinol-Binding-Proteins (rxn23020, EC 1.2.1.36)